Terpenoid backbone biosynthesis in Corynebacterium striatum
Subsystem of iCstr1197FB23 (BioModels MODEL2304270003), a genome-scale metabolic model of Corynebacterium striatum. It holds 12 reactions and 10 genes.

1. Acetyl-CoA C-acetyltransferase (ACACT1r), EC 2.3.1.9
   2 Acetyl-CoA <-> Acetoacetyl-CoA + Coenzyme A  (default)
   Genes: I6J27_13075 or I6J27_03700
   Rhea 21036, 21037; KEGG R00238; MetaNetX MNXR95194

2. 1-deoxy-D-xylulose 5-phosphate synthase (DXPS), EC 2.2.1.7
   Glyceraldehyde 3-phosphate + H+ + Pyruvate -> CO2 + 1-deoxy-D-xylulose 5-phosphate  (default)
   Genes: I6J27_08630
   Rhea 12605, 12606; KEGG R05636; MetaNetX MNXR97831

3. 1-deoxy-D-xylulose reductoisomerase (DXPRIi), EC 1.1.1.267
   1-deoxy-D-xylulose 5-phosphate + H+ + Nicotinamide adenine dinucleotide phosphate - reduced -> 2-C-methyl-D-erythritol 4-phosphate + Nicotinamide adenine dinucleotide phosphate  (default)
   Genes: I6J27_07925
   Rhea 13717, 13718; KEGG R05688; MetaNetX MNXR97830

4. 2-C-methyl-D-erythritol 4-phosphate cytidylyltransferase (MEPCT), EC 2.7.7.60
   2-C-methyl-D-erythritol 4-phosphate + CTP + H+ -> 4-(cytidine 5'-diphospho)-2-C-methyl-D-erythritol + Diphosphate  (default)
   Genes: I6J27_05055
   Rhea 13429, 13430; KEGG R05633; MetaNetX MNXR96807

5. 4-(cytidine 5'-diphospho)-2-C-methyl-D-erythritol kinase (CDPMEK), EC 2.7.1.148
   4-(cytidine 5'-diphospho)-2-C-methyl-D-erythritol + ATP -> 2-phospho-4-(cytidine 5'-diphospho)-2-C-methyl-D-erythritol + ADP + H+  (default)
   Genes: I6J27_11745
   Rhea 18437, 18438; KEGG R05634; MetaNetX MNXR96558

6. 2-C-methyl-D-erythritol 2,4-cyclodiphosphate synthase (MECDPS), EC 4.6.1.12
   2-phospho-4-(cytidine 5'-diphospho)-2-C-methyl-D-erythritol -> 2-C-methyl-D-erythritol 2,4-cyclodiphosphate + CMP  (default)
   Genes: I6J27_05060
   Rhea 23864, 23865; KEGG R05637; MetaNetX MNXR101424

7. Isopentenyl-diphosphate D-isomerase (IPDDI), EC 5.3.3.2
   Isopentenyl diphosphate <-> Dimethylallyl diphosphate  (default)
   Genes: I6J27_06520
   Rhea 23284, 23285; KEGG R01123; MetaNetX MNXR100796

8. Dimethylallyltranstransferase (DMATT), EC 2.5.1.1
   Dimethylallyl diphosphate + Isopentenyl diphosphate -> Geranyl diphosphate + Diphosphate  (default)
   Genes: I6J27_07295
   Rhea 22408, 22409; KEGG R01658; MetaNetX MNXR97512

9. Geranyltranstransferase (GRTT), EC 2.5.1.10
   Geranyl diphosphate + Isopentenyl diphosphate -> Farnesyl diphosphate + Diphosphate  (default)
   Genes: I6J27_11430
   Rhea 19361, 19362; KEGG R02003; MetaNetX MNXR99634

10. Decaprenyl synthase (DPPS), EC 2.5.1.91
   Farnesyl diphosphate + 7 Isopentenyl diphosphate -> All trans Decaprenyl diphosphate + 7 Diphosphate  (default)
   Rhea 27802, 27803; KEGG R09249; MetaNetX MNXR97778

11. Farnesyltranstransferase (FRTT), EC 2.5.1.29
   Farnesyl diphosphate + Isopentenyl diphosphate -> Geranylgeranyl diphosphate + Diphosphate  (default)
   Genes: I6J27_07295
   Rhea 17653, 17654; KEGG R02061; MetaNetX MNXR99650

12. Octaprenyl pyrophosphate synthase (OCTDPS), EC 2.5.1.90
   Farnesyl diphosphate + 5 Isopentenyl diphosphate + H+ -> All-trans-Octaprenyl diphosphate + 5 Diphosphate  (default)
   Rhea 27798, 27799; KEGG R09248; MetaNetX MNXR102153

Genes: I6J27_13075, I6J27_03700, I6J27_11745, I6J27_07295, I6J27_07925, I6J27_08630, I6J27_11430, I6J27_06520, I6J27_05060, I6J27_05055